RNF224 (Homo sapiens): relations recorded in Comparative Toxicogenomics Database

RNF224 is affected by 17beta-estradiol [PMID 36828454]; bisphenol A [PMID 25181051, 36828454]; iron dichloride [PMID 35984750]; sodium arsenite [PMID 34032870]; zearalenone [PMID 36828454].